Reaction: S-adenosyl-L-methionine:kaempferol 4'-O-methyltransferase
KEGG reaction R06807

Equation:
Kaempferol + S-Adenosyl-L-methionine <=> Kaempferide + S-Adenosyl-L-homocysteine

Compounds:
S-Adenosyl-L-methionine (C00019, C15H22N6O5S)
S-Adenosyl-L-homocysteine (C00021, C14H20N6O5S)
Kaempferol (C05903, C15H10O6)
Kaempferide (C10098, C16H12O6)

Substrate-product pairs:
S-Adenosyl-L-methionine / S-Adenosyl-L-homocysteine (RC00003)
Kaempferol / Kaempferide (RC00392)

Pathways:
Flavone and flavonol biosynthesis (map00944)

Enzymes:
kaempferol 4'-O-methyltransferase (EC 2.1.1.155)

Comment:
kaempferol 4'-O-methyltransferase

Cross-references:
RHEA: 15108
